A KEGG ortholog group

Name of this ortholog: amaranthin family protein
KEGG ortholog K29255
Symbol: AAT
